Tmprss3: innate immunity interactions
Curated in InnateDB. Organism: Mus musculus.

Complex of 291 interactors (physical association; G3bp1 rna, Mug1 rna, Sepsecs rna, Kif24 rna, Rtn3 rna, Tmem210 rna, Bpifb5 rna, Bcas1 rna, Mamld1 rna, 4933411K16Rik rna, Mfge8 rna, Tead3 rna, Cope rna, P4htm rna, Dnttip1 rna, Rab11fip2 rna, Dnajc10 rna, Src rna, Fbxo28 rna, Fstl4 rna, Mrpl15 rna, Zc3h10 rna, Mob3b rna, Mt4 rna, Bdkrb1 rna, Hmox1 rna, 6030452D12Rik rna, Ubr3 rna, Ikbke rna, Ctnna1 rna, Dcaf7 rna, Kndc1 rna, Camk1g rna, Dcaf5 rna, Hira rna, Ranbp2 rna, Kpnb1 rna, Mink1 rna, BC025446 rna, 1700019G17Rik rna, Ddx17 rna, Taar9 rna, Pgf rna, Mapk8ip2 rna, Rps2 rna, Slc25a4 rna, Chid1 rna, Slc25a1 rna, Pycrl rna, Tmprss3 rna, Gm6460 rna, Draxin rna, Tnxb rna, Fus rna, Rangap1 rna, Stk17b rna, Gtpbp6 rna, Fgfr4 rna, Miox rna, 2310061C15Rik rna, Tnrc6c rna, Nlrc5 rna, Epn1 rna, Dlst rna, Neu1 rna, Asb13 rna, Rere rna, Luc7l2 rna, Srsf1 rna, Ccnc rna, Ebf4 rna, Chd4 rna, Mknk2 rna, Hadh rna, Scarf2 rna, 2310036O22Rik rna, Acsf2 rna, Cxcr4 rna, Ddi2 rna, Mtch2 rna, Zfp692 rna, Ifngr2 rna, March6 rna, Rundc3a rna, Snhg3 rna, Kpna2 rna, Sox15 rna, BC005537 rna, Hdac10 rna, Pcsk7 rna, Npm3 rna, Pfkl rna, Gabarap rna, Serpina10 rna, Ddx51 rna, Sdk2 rna, Csnk1g2 rna, Pi4ka rna, Rnf115 rna, Sumo3 rna, Gnpat rna, Masp2 rna, Tbrg4 rna, Vamp2 rna, Sdf2l1 rna, Alg9 rna, Cth rna, Parvg rna, Tssk5 rna, Sh3rf1 rna, Zranb2 rna, Sec24c rna, Recql5 rna, Psmd6 rna, Parl rna, Rsl24d1 rna, Rnf5 rna, Mdn1 rna, Rab4b rna, Rexo1 rna, Thumpd3 rna, Atp13a2 rna, Pou2af1 rna, Timm23 rna, Chd3 rna, Tmbim6 rna, Ifrd2 rna, Srsf5 rna, Gnas rna, Smg5 rna, Hnrnpab rna, Mal rna, Pex19 rna, Srpr rna, Rnf4 rna, Olfr1163 rna, Traf2 rna, Bap1 rna, Aspa rna, Shisa5 rna, Acaca rna, Ddx50 rna, Olfr684 rna, Rbx1 rna, Coq6 rna, Dtnb rna, Eif4g1 rna, Morc2a rna, Opn5 rna, Anapc2 rna, Lrrc33 rna, Rabggtb rna, Pdia6 rna, Tcf3 rna, Glt8d1 rna, Wdr61 rna, Inhbb rna, Adnp2 rna, Ilf3 rna, Ubp1 rna, Ranbp3 rna, R3hdm1 rna, Mcm7 rna, Xrn2 rna, Hiat1 rna, Mcm4 rna, Pa2g4 rna, P2rx4 rna, Dand5 rna, Slc29a1 rna, Elovl1 rna, Ccna2 rna, Rbm38 rna, Dtymk rna, Appbp2 rna, ORF61 rna, Mef2d rna, Mkrn1 rna, Tkt rna, Ddx49 rna, Dgkz rna, Amy1 rna, Nat10 rna, Ankzf1 rna, Cabin1 rna, Ptp4a2 rna, Lactb2 rna, Pml rna, Imp3 rna, Polr2d rna, Bst2 rna, Emd rna, 2010204K13Rik rna, D4Wsu53e rna, Lrrc71 rna, Rcl1 rna, Arhgap23 rna, Ahcy rna, Bhlhe40 rna, Cyb5r1 rna, Bag3 rna, Ivns1abp rna, Lphn1 rna, Ak2 rna, Spcs3 rna, Tug1 rna, Nedd8 rna, B4galt1 rna, Pitpnm2 rna, 2410001C21Rik rna, Actc1 rna, Rasal1 rna, Rnf123 rna, TDPOZ1 rna, 1300001I01Rik rna, Xrcc6bp1 rna, Rer1 rna, Cyb5b rna, Pcnp rna, Stmn1 rna, Nup62 rna, Gna11 rna, Ncapd2 rna, Dpp7 rna, Vipas39 rna, Arfgap1 rna, Cd72 rna, Mll2 rna, Klhdc2 rna, Mll3 rna, Rmnd1 rna, 2810008D09Rik rna, Wdr77 rna, Slc35c2 rna, Tlk2 rna, Pdcd6 rna, Irf3 rna, Rgl2 rna, Rrnad1 rna, Clk1 rna, BC005624 rna, Zcchc17 rna, Fermt3 rna, Dync1li1 rna, Ing4 rna, Ace rna, Mettl22 rna, Tef rna, Dnaja3 rna, Pafah1b3 rna, Pdcd11 rna, Atp2a1 rna, Sall1 rna, Ctsa rna, Atg4d rna, Rbm6 rna, Slc25a12 rna, Psmb7 rna, Dctn2 rna, Ino80 rna, Chtop rna, Fbxl3 rna, Bmi1 rna, Csnk1d rna, Arl1 rna, Clcn4-2 rna, Tuba3a rna, Oxct1 rna, Trim25 rna, Tbc1d23 rna, Pnp rna, Mbtd1 rna, Trim11 rna, Akt3 rna, Kif1c rna, Prpsap1 rna, Smap2 rna, Larp1 rna, Olfr456 rna, Supt4h1 rna, Spata2 rna, Uhrf1bp1l rna, Sae1 rna). rna immunoprecipitation, B cell, spleen, PMID 23553835